ArmH2, Flavin-dependent halogenase (MITE MITE0000518; uniprot G3FLZ8, genpept AEM76786.1)

Organism: Armillaria mellea (Honey mushroom) (Agaricus melleus)
Cofactors: FAD, NAD
Melleolide halogenation in Armillaria mellea. Associated MiBiG entry has been retired (BGC0001401).

Reaction 1: halogenation. Single chlorination of melleolide F as a representative scaffold for various melleloides.
  Cc1cc(O)cc(O)c1C(=O)O[C@@H]1C[C@]2(C)C3CC(C)(C)CC3C=C(CO)[C@]12O => Cc1c(Cl)c(O)cc(O)c1C(=O)O[C@@H]1C[C@]2(C)C3CC(C)(C)CC3C=C(CO)[C@]12O (Chlorinating melleolide F to 6'-chloromelleolide F)
  reaction SMARTS: [#6:1](-[#8:16])-[#6:2]1-[#6@:10]2(\[#8:29])-[#6@:11](/[#8:17]-[#6:25](=[#8:26])-[#6:24]3:[#6:19](:[#6:20]:[#6:21](-[#8:28]):[#6:22]:[#6:23]:3-[#8:27])-[#6:18])-[#6:12]-[#6@:9]-2(\[#6:13])-[#6:8]2-[#6:4](-[#6:5]-[#6@:6](/[#6:15])(\[#6:14])-[#6:7]-2)-[#6:3]=1>>[#6:1](-[#8:16])-[#6:2]1-[#6@:10]2(\[#8:29])-[#6@:11](/[#8:17]-[#6:25](=[#8:26])-[#6:24]3:[#6:19](:[#6:20](-[Cl]):[#6:21](-[#8:28]):[#6:22]:[#6:23]:3-[#8:27])-[#6:18])-[#6:12]-[#6@:9]-2(\[#6:13])-[#6:8]2-[#6:4](-[#6:5]-[#6@:6](/[#6:15])(\[#6:14])-[#6:7]-2)-[#6:3]=1
  Rhea 67160
  evidence: Heterologous expression, In vitro assay; doi:10.1128/AEM.03168-15
Reaction 2: halogenation. Single bromination of melleolide F as a representative scaffold for various melleloides.
  Cc1cc(O)cc(O)c1C(=O)O[C@@H]1C[C@]2(C)C3CC(C)(C)CC3C=C(CO)[C@]12O => Cc1c(Br)c(O)cc(O)c1C(=O)O[C@@H]1C[C@]2(C)C3CC(C)(C)CC3C=C(CO)[C@]12O (Brominating melleolide F to 6'-bromomelleolide F)
  reaction SMARTS: [#6:1](-[#8:16])-[#6:2]1-[#6@:10]2(\[#8:29])-[#6@:11](/[#8:17]-[#6:25](=[#8:26])-[#6:24]3:[#6:19](:[#6:20]:[#6:21](-[#8:28]):[#6:22]:[#6:23]:3-[#8:27])-[#6:18])-[#6:12]-[#6@:9]-2(\[#6:13])-[#6:8]2-[#6:4](-[#6:5]-[#6@:6](/[#6:15])(\[#6:14])-[#6:7]-2)-[#6:3]=1>>[#6:1](-[#8:16])-[#6:2]1-[#6@:10]2(\[#8:29])-[#6@:11](/[#8:17]-[#6:25](=[#8:26])-[#6:24]3:[#6:19](:[#6:20](-Br):[#6:21](-[#8:28]):[#6:22]:[#6:23]:3-[#8:27])-[#6:18])-[#6:12]-[#6@:9]-2(\[#6:13])-[#6:8]2-[#6:4](-[#6:5]-[#6@:6](/[#6:15])(\[#6:14])-[#6:7]-2)-[#6:3]=1
  evidence: Heterologous expression, In vitro assay; doi:10.1128/AEM.03168-15

References: doi:10.1128/AEM.03168-15